Il11 (MGI:MGI:107613)
Organism: Mus musculus
Type: Gene Ontology causal activity model

Annotated activities:
- Il11 has cytokine activity; occurs in pro-B cell [direct assay: PMID 7957045]
- Il11 has interleukin-11 receptor binding; input Il11ra1 [physical interaction: PMID 7957045]
- Il11 acts causally upstream of or within positive regulation of MAPK cascade [sequence orthology: GO_REF:0000008]
- Il11 acts causally upstream of or within positive regulation of peptidyl-tyrosine phosphorylation [sequence orthology: GO_REF:0000008]
- Il11 acts causally upstream of or within positive regulation of transcription by RNA polymerase II [sequence orthology: GO_REF:0000008]
- Il11 acts causally upstream of or within positive regulation of peptidyl-serine phosphorylation [sequence orthology: GO_REF:0000008]
- Il11 acts causally upstream of or within positive regulation of cell population proliferation [direct assay: PMID 7957045]
- Il11 acts causally upstream of or within negative regulation of hormone secretion [sequence orthology: GO_REF:0000008]
Other statements:
- Il11 (located in cytoplasm (part of placenta)) [direct assay: PMID 11737071]